Pathway: L-methionine biosynthesis via de novo pathway
Organism: Methanosphaerula palustris (strain ATCC BAA-1556 / DSM 19958 / E1-9c)

Class: Amino-acid biosynthesis

Sub-pathway: O-acetyl-L-homoserine from L-homoserine
Step 1 of 1: Homoserine O-acetyltransferase, gene metXA (Mpal_1207), UniProt B8GHE0, EC 2.3.1.31
  L-homoserine + acetyl-CoA = O-acetyl-L-homoserine + CoA [RHEA:13701] PMID:28581482
  Location: Cytoplasm
  Evidence for the pathway: by sequence model
